MNXR155162: Transport of 15-Hydroxy- (8Z, 11Z, 13E)-Eicosatrienoate, Active Transport

Reaction: H(+) [side 1] + 15(S)-HETrE [side 2] + ADP [side 1] + phosphate [side 1] = 15(S)-HETrE [side 1] + ATP [side 1] + H2O [side 1]
Mass and charge balanced. Transport between compartments.
Compounds:
- H(+) (MNXM1; mnx:PROTON), H, charge 1, SMILES [H+]
- 15(S)-HETrE (MNXM33401; chebi:88348), C20H34O3, charge 0, SMILES CCCCC[C@H](O)/C=C/C=C\C/C=C\CCCCCCC(=O)O
- ADP (MNXM40333; chebi:456216), C10H12N5O10P2, charge -3, SMILES NC1=NC=NC2=C1N=CN2[C@@H]1O[C@H](COP(=O)([O-])OP(=O)([O-])[O-])[C@@H](O)[C@H]1O
- phosphate (MNXM9; chebi:43474), HO4P, charge -2, SMILES [H]OP(=O)([O-])[O-]
- ATP (MNXM3; chebi:30616), C10H12N5O13P3, charge -4, SMILES NC1=NC=NC2=C1N=CN2[C@@H]1O[C@H](COP(=O)([O-])OP(=O)([O-])OP(=O)([O-])[O-])[C@@H](O)[C@H]1O
- H2O (WATER; mnx:WATER), H2O, charge 0, SMILES [H]O[H]

The same reaction in each source database:
- BiGG CE2537ATP (Transport of 15-Hydroxy- (8Z, 11Z, 13E)-Eicosatrienoate, Active Transport): ADP C10H12N5O10P2 [cytosol] + H+ [cytosol] + Phosphate [cytosol] + 15-hydroxy-(8Z,11Z,13E)-eicosatrienoate [extracellular] = ATP C10H12N5O13P3 [cytosol] + H2O H2O [cytosol] + 15-hydroxy-(8Z,11Z,13E)-eicosatrienoate [cytosol]
- VMH CE2537ATP: Water [cytosol] + ATP [cytosol] + 15(S)-Hydroxyeicosatrienoic acid [cytosol] => h [cytosol] + ADP [cytosol] + hydrogenphosphate [cytosol] + 15(S)-Hydroxyeicosatrienoic acid [extracellular]
